Data on one enzyme class from the literature (BRENDA) (part 4 of 4)
Reaction: cholesterol + [reduced NADPH-hemoprotein reductase] + O2 = 7alpha-hydroxycholesterol + [oxidized NADPH-hemoprotein reductase] + H2O

Organism:
- gene CYP7A1; Homo sapiens [De Castro-Oros 2010]

Enzyme: EC 1.14.14.23: cholesterol 7alpha-monooxygenase.
Names used:
- cf. EC 1.14.15.15; Mycolicibacterium smegmatis [Frank 2015]
- 7alpha-hydroxylase; Rattus norvegicus [Maeda 2005]
- bile acid-synthetic enzyme; Mus musculus [Fu 2014]
- C7alphaOH; Mus musculus, Homo sapiens, Rattus norvegicus [Galman 2003]
- cholesterol 7 alpha-hydroxylase; Rattus norvegicus, Homo sapiens [Taniguchi 2008, Li 2010b, Lammel Lindemann 2014]
- cholesterol 7-alpha hydroxylase; Sus scrofa [Pond 2008]
- cholesterol 7a-hydroxylase; Rattus norvegicus [Zhou 2009]
- cholesterol 7alpha hydroxylase; Mus musculus [Krishnamurthy 2016]
- cholesterol 7alpha-hydroxylase; Rattus norvegicus, Gallus gallus, Homo sapiens, Mus musculus, Mesocricetus auratus [Shin 2005, Maeda 2005, Handschin 2005, Abrahamsson 2005, Stroup 2005, Charoenteeraboon 2005, Wang 2007, Li 2006, Hubacek 2006, Shibata 2007, Cheng 2008, Noshiro 2007, Srivastava 2008, Gilardi 2007, Wooton-Kee 2008, Burke 2009, Kojima 2009, Li 2009, Han 2009, Song 2009, Nass 2008, Xie 2009, Zhang 2009, Kovar 2010, De Castro-Oros 2010]
- cholesterol 7alpha-hydroxylase; further papers [Wooton-Kee 2010, Li 2010a, Song 2010, Li 2013, Chow 2014, Tempel 2014, Fu 2014]
- cholesterol-NADPH oxidoreductase, 7alpha-hydroxylating; Cricetulus griseus, Mus musculus, Homo sapiens, Rattus norvegicus, Oryctolagus cuniculus [Tanaka 2003]
- CYP125A4; Mycolicibacterium smegmatis [Frank 2015]
- CYP7A; Mus musculus [Noshiro 2007]
- CYP7A1; Mus musculus, Homo sapiens, Rattus norvegicus, Gallus gallus, Mesocricetus auratus [Galman 2003, Shin 2005, Handschin 2005, Abrahamsson 2005, Charoenteeraboon 2005, Wang 2007, Li 2006, Hubacek 2006, Shibata 2007, Lee 2008, Mitro 2007, Li 2008, Srivastava 2008, Gilardi 2007, Burke 2009, Zhang 2009, De Castro-Oros 2010, Wooton-Kee 2010, Li 2010a, Song 2010, Li 2010b, Michelini 2012, Li 2013, Shinkyo 2011, Krishnamurthy 2016]
- CYP7A1; further papers [Chow 2014, Tempel 2014, Fu 2014, Lammel Lindemann 2014]
- Cyp7alpha1; Mus musculus [Kojima 2009]
- cytochrome P450 125A4; Mycolicibacterium smegmatis [Frank 2015]
- hepatic cholesterol 7alpha-hydroxylase; Homo sapiens [Lee 2008]

References:
[Galman 2003] Galman, C.; Arvidsson, I.; Angelin, B.; Rudling, M. Monitoring hepatic cholesterol 7alpha-hydroxylase activity by assay of the stable bile acid intermediate 7alpha-hydroxy-4-cholesten-3-one in peripheral blood (2003), J. Lipid Res., 44, 859-866.
[Tanaka 2003] Tanaka, S.; Kinowaki, M.; Eto, T.A.; Ota, Y.; Maeda, Y.; Okuda, K.; Setoguchi, T.; Chijiiwa, K. Sulfhydryl groups responsible for extreme lability of human cholesterol 7alpha-hydroxylase identified by site-directed mutagenesis (2003), J. Steroid Biochem. Mol. Biol., 86, 35-40.
[Shin 2005] Shin, Y.; Vaziri, N.D.; Willekes, N.; Kim, C.H.; Joles, J.A. Effects of gender on hepatic HMG-CoA reductase, cholesterol 7alpha-hydroxylase, and LDL receptor in hereditary analbuminemia (2005), Am. J. Physiol. Endocrinol. Metab., 289, E993-E998.
[Maeda 2005] Maeda, Y.; Nagatomo, H.; Kuroki, N.; Nagatomo, J.; Uchiyama, F.; Shimozono, K.; Kohno, Y.; Chijiiwa, K. Bile acid biosynthesis during liver regeneration: enzyme activities of cholesterol 7alpha-hydroxylase and 3beta-hydroxy-delta5-C27-steroid dehydrogenase in rats (2005), Ann. Clin. Lab. Sci., 35, 323-328.
[Handschin 2005] Handschin, C.; Gnerre, C.; Fraser, D.J.; Martinez-Jimenez, C.; Jover, R.; Meyer, U.A. Species-specific mechanisms for cholesterol 7alpha-hydroxylase (CYP7A1) regulation by drugs and bile acids (2005), Arch. Biochem. Biophys., 434, 75-85.
[Abrahamsson 2005] Abrahamsson, A.; Krapivner, S.; Gustafsson, U.; Muhrbeck, O.; Eggertsen, G.; Johansson, I.; Persson, I.; Angelin, B.; Ingelman-Sundberg, M.; Bjoerkhem, I.; Einarsson, C.; vant Hooft, F.M. Common polymorphisms in the CYP7A1 gene do not contribute to variation in rates of bile acid synthesis and plasma LDL cholesterol concentration (2005), Atherosclerosis, 182, 37-45.
[Stroup 2005] Stroup, D.; Ramsaran, J.R. Cholesterol 7alpha-hydroxylase is phosphorylated at multiple amino acids (2005), Biochem. Biophys. Res. Commun., 329, 957-965.
[Charoenteeraboon 2005] Charoenteeraboon, J.; Nithipatikom, K.; Campbell, W.B.; Piyachaturawat, P.; Wilairat, P.; Rongnoparut, P. Induction of human cholesterol 7alpha-hydroxylase in HepG2 cells by 2,4,6-trihydroxyacetophenone (2005), Eur. J. Pharmacol., 515, 43-46.
[Wang 2007] Wang, J.; Olin, M.; Rozell, B.; Bjoerkhem, I.; Einarsson, C.; Eggertsen, G.; Gafvels, M. Differential hepatocellular zonation pattern of cholesterol 7alpha-hydroxylase (Cyp7a1) and sterol 12alpha-hydroxylase (Cyp8b1) in the mouse (2007), Histochem. Cell Biol., 127, 253-261.
[Li 2006] Li, T.; Kong, X.; Owsley, E.; Ellis, E.; Strom, S.; Chiang, J.Y. Insulin regulation of cholesterol 7alpha-hydroxylase expression in human hepatocytes: roles of forkhead box O1 and sterol regulatory element-binding protein 1c (2006), J. Biol. Chem., 281, 28745-28754.
[Hubacek 2006] Hubacek, J.A.; Bobkova, D. Role of cholesterol 7alpha-hydroxylase (CYP7A1) in nutrigenetics and pharmacogenetics of cholesterol lowering (2006), Mol. Diagn. Ther., 10, 93-100.
[Shibata 2007] Shibata, S.; Hayakawa, K.; Egashira, Y.; Sanada, H. Hypocholesterolemic mechanism of Chlorella: Chlorella and its indigestible fraction enhance hepatic cholesterol catabolism through up-regulation of cholesterol 7alpha-hydroxylase in rats (2007), Biosci. Biotechnol. Biochem., 71, 916-925.
[Lee 2008] Lee, M.S.; Park, J.Y.; Freake, H.; Kwun, I.S.; Kim, Y. Green tea catechin enhances cholesterol 7alpha-hydroxylase gene expression in HepG2 cells (2008), Br. J. Nutr., 99, 1182-1185.
[Mitro 2007] Mitro, N.; Godio, C.; De Fabiani, E.; Scotti, E.; Galmozzi, A.; Gilardi, F.; Caruso, D.; Chacon, A.B.; Crestani, M. Insights in the regulation of cholesterol 7alpha-hydroxylase gene reveal a target for modulating bile acid synthesis (2007), Hepatology, 46, 885-897.
[Cheng 2008] Cheng, Z.; Zhou, H.; Luther, M.; Yin, J.J.; Yu, L.L. Effects of wheat antioxidants on oxygen diffusion-concentration products in liposomes and mRNA levels of HMG-CoA reductase and cholesterol 7alpha-hydroxylase in primary rat hepatocytes (2008), J. Agric. Food Chem., 56, 5033-5042.
[Noshiro 2007] Noshiro, M.; Usui, E.; Kawamoto, T.; Kubo, H.; Fujimoto, K.; Furukawa, M.; Honma, S.; Makishima, M.; Honma, K.; Kato, Y. Multiple mechanisms regulate circadian expression of the gene for cholesterol 7alpha-hydroxylase (Cyp7a), a key enzyme in hepatic bile acid biosynthesis (2007), J. Biol. Rhythms, 22, 299-311.
[Li 2008] Li, T.; Ma, H.; Chiang, J.Y. TGF{beta}1, TNF{alpha}, and insulin signaling crosstalk in regulation of the rat cholesterol 7{alpha}-hydroxylase gene expression (2008), J. Lipid Res., 49, 1981-1989.
[Srivastava 2008] Srivastava, A.; Pandey, S.N.; Choudhuri, G.; Mittal, B. Role of genetic variant A-204C of cholesterol 7alpha-hydroxylase (CYP7A1) in susceptibility to gallbladder cancer (2008), Mol. Genet. Metab., 94, 83-89.
[Gilardi 2007] Gilardi, F.; Mitro, N.; Godio, C.; Scotti, E.; Caruso, D.; Crestani, M.; De Fabiani, E. The pharmacological exploitation of cholesterol 7alpha-hydroxylase, the key enzyme in bile acid synthesis: from binding resins to chromatin remodelling to reduce plasma cholesterol (2007), Pharmacol. Ther., 116, 449-472.
[Wooton-Kee 2008] Wooton-Kee, C.; Cohen, D.; Vore, M. Increased cholesterol 7alpha-hydroxylase expression and size of the bile acid pool in the lactating rat (2008), Am. J. Physiol. Gastrointest. Liver Physiol., 294, G1009-G1016.
[Burke 2009] Burke, K.T.; Horn, P.S.; Tso, P.; Heubi, J.E.; Woollett, L.A. Hepatic bile acid metabolism in the neonatal hamster: expansion of the bile acid pool parallels increased Cyp7a1 expression levels (2009), Am. J. Physiol. Gastrointest. Liver Physiol., 297, G144-G151.
[Kojima 2009] Kojima, M.; Ashino, T.; Yoshida, T.; Iwakura, Y.; Sekimoto, M.; Degawa, M. IL-1 regulates the Cyp7a1 gene and serum total cholesterol level at steady state in mice (2009), Biochem. Biophys. Res. Commun., 379, 239-242.
[Li 2009] Li, T.; Ma, H.; Park, Y.J.; Lee, Y.K.; Strom, S.; Moore, D.D.; Chiang, J.Y. Forkhead box transcription factor O1 inhibits cholesterol 7alpha-hydroxylase in human hepatocytes and in high fat diet-fed mice (2009), Biochim. Biophys. Acta, 1791, 991-996.
[Han 2009] Han, S.; Chiang, J.Y. Mechanism of vitamin D receptor inhibition of cholesterol 7alpha-hydroxylase gene transcription in human hepatocytes (2009), Drug Metab. Dispos., 37, 469-478.
[Song 2009] Song, K.H.; Li, T.; Owsley, E.; Strom, S.; Chiang, J.Y. Bile acids activate fibroblast growth factor 19 signaling in human hepatocytes to inhibit cholesterol 7alpha-hydroxylase gene expression (2009), Hepatology, 49, 297-305.
[Nass 2008] Nass, N.; Schoeps, R.; Ulbrich-Hofmann, R.; Simm, A.; Hohndorf, L.; Schmelzer, C.; Raith, K.; Neubert, R.H.; Eder, K. Screening for nutritive peptides that modify cholesterol 7alpha-hydroxylase expression (2008), J. Agric. Food Chem., 56, 4987-4994.
[Xie 2009] Xie, Y.; Blanc, V.; Kerr, T.A.; Kennedy, S.; Luo, J.; Newberry, E.P.; Davidson, N.O. Decreased expression of cholesterol 7alpha-hydroxylase and altered bile acid metabolism in Apobec-1-/- mice lead to increased gallstone susceptibility (2009), J. Biol. Chem., 284, 16860-16871.
[Taniguchi 2008] Taniguchi, M.; Nagao, K.; Inoue, K.; Imaizumi, K. Cholesterol lowering effect of sulfur-containing amino acids added to a soybean protein diet in rats (2008), J. Nutr. Sci. Vitaminol., 54, 448-453.
[Pond 2008] Pond, W.G.; Mersmann, H.J.; Su, D.; McGlone, J.J.; Wheeler, M.B.; Smith, E.O. Neonatal dietary cholesterol and alleles of cholesterol 7-alpha hydroxylase affect piglet cerebrum weight, cholesterol concentration, and behavior (2008), J. Nutr., 138, 282-286.
[Zhang 2009] Zhang, L.; Huang, X.; Meng, Z.; Dong, B.; Shiah, S.; Moore, D.D.; Huang, W. Significance and mechanism of CYP7a1 gene regulation during the acute phase of liver regeneration (2009), Mol. Endocrinol., 23, 137-145.
[Zhou 2009] Zhou, X.; Han, Y.; Liu, J.; Gao, L.; Zhao, J. Decreased protein and gene expression of hepatic cholesterol 7a-hydroxylase associated with dilated endoplasmic reticulum in chronic hypothyroid rats (2009), Pathol. Int., 59, 729-734.
[Kovar 2010] Kovar, J.; Lenicek, V.; Zimolova, M.; Vitek, L.; Jirsa, M.; Pitha, P. Regulation of diurnal variation of cholesterol 7alpha-hydroxylase (CYP7A1) activity in healthy subjects (2010), Physiol. Res., 59, 233-238.
[De Castro-Oros 2010] De Castro-Oros, I.; Pampin, S.; Cofan, M.; Mozas, P.; Pinto, X.; Salas-Salvado, J.; Rodriguez-Rey, J.C.; Ros, E.; Civeira, F.; Pocovi, M. Promoter variant -204A>C of the cholesterol 7alpha-hydroxylase gene: Association with response to plant sterols in humans and increased transcriptional activity in transfected HepG2 cells (2010), Clin. Nutr., 30, 239-246.
[Wooton-Kee 2010] Wooton-Kee, C.; Coy, D.; Athippozhy, A.; Zhao, T.; Jones, B.; Vore, M. Mechanisms for increased expression of cholesterol 7alpha-hydroxylase (Cyp7a1) in lactating rats (2010), Hepatology, 51, 277-285.
[Li 2010a] Li, T.; Owsley, E.; Matozel, M.; Hsu, P.; Novak, C.M.; Chiang, J.Y. Transgenic expression of cholesterol 7alpha-hydroxylase in the liver prevents high-fat diet-induced obesity and insulin resistance in mice (2010), Hepatology, 52, 678-690.
[Song 2010] Song, K.H.; Li, T.; Owsley, E.; Chiang, J.Y. A putative role of micro RNA in regulation of cholesterol 7alpha-hydroxylase expression in human hepatocytes (2010), J. Lipid Res., 51, 2223-2233.
[Li 2010b] Li, T.; Chanda, D.; Zhang, Y.; -SikChoi, H.; Chiang, J. Glucose stimulates cholesterol 7 alpha-hydroxylase gene transcription in human hepatocytes (2010), J. Lipid Res., 51, 832-842.
[Michelini 2012] Michelini, E.; Donati, M.; Aldini, R.; Cevenini, L.; Mezzanotte, L.; Nardini, P.; Foschi, C.; Zvi, I.B.; Cevenini, M.; Montagnani, M.; Marangoni, A.; Roda, A.; Cevenini, R. Dual-color bioluminescent assay using infected HepG2 cells sheds new light on Chlamydia pneumoniae and human cytomegalovirus effects on human cholesterol 7alpha-hydroxylase (CYP7A1) transcription (2012), Anal. Biochem., 430, 92-96.
[Li 2013] Li, T.; Francl, J.M.; Boehme, S.; Chiang, J.Y. Regulation of cholesterol and bile acid homeostasis by the cholesterol 7alpha-hydroxylase/steroid response element-binding protein 2/microRNA-33a axis in mice (2013), Hepatology, 58, 1111-1121.
[Shinkyo 2011] Shinkyo, R.; Xu, L.; Tallman, K.A.; Cheng, Q.; Porter, N.A.; Guengerich, F.P. Conversion of 7-dehydrocholesterol to 7-ketocholesterol is catalyzed by human cytochrome P450 7A1 and occurs by direct oxidation without an epoxide intermediate (2011), J. Biol. Chem., 286, 33021-33028.
[Frank 2015] Frank, D.J.; Waddling, C.A.; La, M.; Ortiz de Montellano, P.R. Cytochrome P450 125A4, the third cholesterol C-26 hydroxylase from Mycobacterium smegmatis (2015), Biochemistry, 54, 6909-6916.
[Krishnamurthy 2016] Krishnamurthy, K.; Glaser, S.; Alpini, G.; Cardounel, A.J.; Liu, Z.; Ilangovan, G. Heat shock factor-1 knockout enhances cholesterol 7alpha hydroxylase (CYP7A1) and multidrug transporter (MDR1) gene expressions to attenuate atherosclerosis (2016), Cardiovasc. Res., 111, 74-83.
[Chow 2014] Chow, E.C.; Magomedova, L.; Quach, H.P.; Patel, R.; Durk, M.R.; Fan, J.; Maeng, H.J.; Irondi, K.; Anakk, S.; Moore, D.D.; Cummins, C.L.; Pang, K.S. Vitamin D receptor activation down-regulates the small heterodimer partner and increases CYP7A1 to lower cholesterol (2014), Gastroenterology, 146, 1048-1059.
[Tempel 2014] Tempel, W.; Grabovec, I.; MacKenzie, F.; Dichenko, Y.V.; Usanov, S.A.; Gilep, A.A.; Park, H.W.; Strushkevich, N. Structural characterization of human cholesterol 7alpha-hydroxylase (2014), J. Lipid Res., 55, 1925-1932.
[Fu 2014] Fu, Z.D.; Cui, J.Y.; Klaassen, C.D. Atorvastatin induces bile acid-synthetic enzyme Cyp7a1 by suppressing FXR signaling in both liver and intestine in mice (2014), J. Lipid Res., 55, 2576-2586.
[Lammel Lindemann 2014] Lammel Lindemann, J.A.; Angajala, A.; Engler, D.A.; Webb, P.; Ayers, S.D. Thyroid hormone induction of human cholesterol 7 alpha-hydroxylase (Cyp7a1) in vitro (2014), Mol. Cell. Endocrinol., 388, 32-40.